Extracellular exchange in Shigella flexneri 2a str. 2457T
Subsystem of iS_1188, a genome-scale metabolic model of Shigella flexneri 2a str. 2457T. It holds 384 reactions.

Boundary reactions, extracellular space, leaves the system: 3 AMP; 3-hydroxycinnamic acid; 3,4-Dihydroxyphenylacetaldehyde; 3 CMP; 3-Hydroxypropanoate; Guanosine 3 phosphate; 1,4-alpha-D-glucan; 3-(3-hydroxy-phenyl)propionate; 3 UMP; 4-Aminobutanoate; 4-Hydroxyphenylacetaldehyde; 5-Dehydro-D-gluconate; 5-Methylthio-D-ribose; L-alanine-D-glutamate; (R)-Propane-1,2-diol; Dodecanoate (n-C12:0); L-alanine-D-glutamate-meso-2,6-diaminoheptanedioate; L-alanine-D-glutamate-meso-2,6-diaminoheptanedioate-D-alanine; DGMP; Deoxyguanosine; (S)-Propane-1,2-diol; 1,5-Diaminopentane; 2',3'-Cyclic AMP; Dihydroxyacetone; L-alanine-L-glutamate; DIMP C10H12N4O7P; Deoxyinosine; Dimethyl sulfide; Dimethyl sulfoxide; Dopamine; Doxorubicin; DTMP; DUMP; Deoxyuridine; (enterobacterial common antigen)x4 core oligosaccharide lipid A; Phosphoethanolamine KDO(2)-lipid (A); Enterochelin; 2',3'-Cyclic CMP; 2',3'-Cyclic GMP; 2',3'-Cyclic UMP; 2,3-diaminopropionate; Meso-2,6-Diaminoheptanedioate; 2-Dehydro-3-deoxy-D-gluconate; Hydrogen peroxide; Hydrogen sulfide; Hepta-acylated core oligosaccharide lipid A (E. coli); Hepta-acylated KDO(2)-lipid (A); Hexadecanoate (n-C16:0); Ethanolamine; Ethanesulfonate; Ethanol; D-Fructose 6-phosphate; Hexadecenoate (n-C16:1); Acetate; Mercury charged 2; L-Histidine; Formaldehyde; Fe(III)dicitrate; L-Homoserine; Hexanoate (n-C6:0); Hypoxanthine; Ferric 2,3-dihydroxybenzoylserine; Fe(III)hydroxamate; Fe(III)hydoxamate, unloaded; Ferrichrome; Ferrichrome minus Fe(III); Acetoacetate; Fe-enterobactin; Generic ferrioxamine-Fe-III; Acetaldehyde; Ferroxamine minus Fe(3); Formate; D-Fructose; Fructoselysine; L-Idonate; N-Acetyl-D-galactosamine; L-Isoleucine; IMP; D-Fructuronate; L-Fucose; N-Acetyl-D-galactosamine 1-phosphate; Fumarate; Fusidic acid; D-Glucose 1-phosphate; Indole; Myo-Inositol; Inosine; Isethionic acid; Sn-Glycero-3-phosphocholine; N-Acetyl-D-glucosamine; Sn-Glycero-3-phosphoethanolamine; Glycerophosphoglycerol; KDO(2)-lipid IV(A); Sn-Glycero-3-phospho-1-inositol; D-Lactate; L-Lactate; Glycerophosphoserine; D-Glucose 6-phosphate; D-Galactose; Beta D-Galactose; Lactose; L-Leucine; N-Acetyl-D-glucosamine 1-phosphate; KDO(2)-lipid (A); Cold adapted KDO(2)-lipid (A); Alpha-D-Galactose 1-phosphate; D-Galactarate; D-Galactonate; L-Galactonate; Lipoate; L-Lysine; N-Acetyl-D-mannosamine; Galactitol; D-Galacturonate; L-Lyxose; D-Malate; D-Glucosamine; N-Acetylmuramate; D-Glucosamine 6-phosphate; Gamma-butyrobetaine; L-Malate; Maltose; N-Acetylneuraminate; Maltohexaose; Maltopentaose; GDP; D-Gluconate; D-Glucarate; Maltotriose; 4-Amino-4-deoxy-L-arabinose modified core oligosaccharide lipid A; Maltotetraose; D-Mannose; D-Mannose 6-phosphate; 2(alpha-D-Mannosyl)-D-glycerate; D-Glucuronate; D-Glucuronate 1-phosphate; L-Glutamine; L-Glutamate; Glycine; D-Glyceraldehyde; Melibiose; Methanol; Glycine betaine; D-Methionine; O-Acetyl-L-serine; L-Methionine; L-methionine-R-sulfoxide; Glycerol; (R)-Glycerate; Glycerol 2-phosphate.
Boundary reactions, extracellular space, leaves the system: L-Methionine Sulfoxide; Glycerol 3-phosphate; Minocycline; Glycolate; Adenine; GMP; Guanosine; Oxidized glutathione; Myo-Inositol hexakisphosphate; S-Methyl-L-methionine; Reduced glutathione; GTP; D-Mannitol; Adenosine; Methanesulfonate; Guanine; Hydrogen; Nitrous oxide; Phosphonate; Adenosylcobalamin; L-Proline; L-Prolinylglycine; Psicoselysine; NMN; Nitric oxide; Silver; Nitrite; Nitrate; O-Phospho-L-serine; Putrescine; Pyridoxamine; Novobiocin; Agmatine; (O16 antigen)x4 core oligosaccharide lipid A; Pyridoxal; 2-Oxoglutarate; Pyridoxine; Pyruvate; Quinate; Superoxide anion; Octadecanoate (n-C18:0); Beta-Alanine; Octadecenoate (n-C18:1); Octanoate (n-C8:0); Alpha-D-Ribose 5-phosphate; Rifampin; D-Ribose; Ornithine; L-Rhamnose; D-Sorbitol; D-Serine; Orotate; Phenylacetaldehyde; Phenethylamine; D-Alanine; L-Phenylalanine; Protoheme; L-Serine; Shikimate; Sulfur dioxide; Sulfite; L-Alanine; Spermidine; Succinate; (R)-Pantothenate; Propionate (n-C3:0); Propanal; Phenylpropanoate; D-Alanyl-D-alanine; Sucrose; Sulfoacetate; D-Allose; D-tartrate; L-tartrate; Allantoin; Taurine; Thiocyanate; AMP; Thiamin; L-Threonine; L-Threonine O-3-phosphate; Thymine; Thymidine; Trimethylamine; Trimethylamine N-oxide; N-Acetyl-D-glucosamine(anhydrous)N-Acetylmuramic acid; Trehalose; L-Tryptophan; Thiosulfate; Tetradecanoate (n-C14:0); L-Arabinose; Tetradecenoate (n-C14:1); Tetracycline; Tyramine; Arbutin; L-Tyrosine; Phosphotyrosine; UDP-N-acetyl-D-glucosamine; UDP-N-acetyl-D-galactosamine; UDPglucose; UDPgalactose; Aerobactin minus Fe3; UDP-D-glucuronate; UMP; Aerobactin; Uracil; Urea; Uridine; L-Valine; Xanthine; Xanthosine 5'-phosphate; L-Arginine; Xanthosine; D-Xylose; L-Xylulose; L-Ascorbate; L-Asparagine; Arsenite; L-Aspartate; Biotin; Butyrate (n-C4:0); Butanesulfonate; Cobinamide; Cadmium; Cys Gly; Choline; N,N'-diacetylchitobiose; Citrate; Chloramphenicol; CMP; Core oligosaccharide lipid A; Core oligosaccharide lipid A diphosphate; Coprogen; Coprogen unloaded (no Fe(III)); L-Carnitine; D-Carnitine; Cytosine; Cu+; Hydrogen cyanide; Cyanate; D-Cysteine; L-Cysteine; Cytidine; Deoxyadenosine; DAMP; Decanoate (n-C10:0); DCMP; Deoxycytidine; Ferrioxamine-B-fe; 4-Hydroxyphenylacetate.
Boundary reactions, extracellular space, leaves the system: 4-Aminobenzoate; Salmochelin-SX; 2-Aminoethylphosphonate; Isocitrate; Phosphoenolpyruvate; 1-deoxy-D-xylulose; O-antigen-x20-core-oligosaccharide-lipid-A; Residual-atoms-of-reaction-DMBZIDSYN; Undecaprenyl diphosphate galactose-rhamnose-mannose-abequose-acetyl; Salmochelin-S2; Cis-Aconitate; N Ribosylnicotinamide; 1,3-Propanediol; Ribitol; Benzoate; Aminoimidazole-riboside; D-Arabitol; 3-Phospho-D-glycerate; Ferrioxamine-G-fe; Ferrioxamine-B; Iron; Undecaprenyl diphosphate galactose-rhamnose-mannose-abequose; D-Tagatose; KO-KDO-LIPID A; Tricarballylate; Trithionate; 4-Hydroxy-L-threonine; L-gulonate; Ferrioxamine-G; 3 Hydroxyphenylacetic acid; 4 Hydroxyphenylacetic acid; Diacetyl C4H6O2; Ferrioxamine-E-fe; Cellobiose; Ferrioxamine-E; R R 2 3 Butanediol C4H10O2; 3 Nitrotyramine; 6 Aminopenicillanic acid; Penicillin G; Phenylacetic acid; Salicin; D Galactosamine; L Cystine; Raffinose; 2-3-dihydroxybenzoylserine trimer; O6 antigen x4 core oligosaccharide lipid A; Tetrathionate; D Arabinose; Salmochelin-S4; Oxaloacetate; Salmochelin-S2-Fe-III; 2-3-dihydroxybenzoylserine trimer-Fe-III; Deoxyribose; Salmochelin-S4-Fe-III; D-Glycerate 2-phosphate; Formamide; Membrane LPS mixture.
Boundary reactions, extracellular space, both ways: H2O; Fe2+; Iron (Fe3+); Potassium; D-Glucose; Magnesium; Manganese; Molybdate; H+; Sodium; Nicotinate; Ammonium; Nickel; O2; Selenate; Selenite; Phosphate; Sulfate; Tungstate; Zinc; Calcium; Cob(I)alamin; Chloride; CO2; Co2+; Copper.
Boundary reactions, extracellular space, closed by default: Chitobiose.